MNXR161401: Phospholipid: diacylglycerol acyltransferase (16:1(9Z)/16:1(9Z)/18:2(9Z,12Z))

Reaction: 1-20:5(5Z,8Z,11Z,14Z,17Z)-2-lysophosphatidylethanolamine + Triacylglycerol (16:1(9Z)/16:1(9Z)/18:2(9Z,12Z)) = Phosphatidylethanolamine(20:5(5Z,8Z,11Z,14Z,17Z)/18:2(9Z,12Z)) + 1,2-Diacyl-sn-glycerol (dihexadec-9-enoyl, n-C16:1)
Not balanced or not checked.
Compounds:
- 1-20:5(5Z,8Z,11Z,14Z,17Z)-2-lysophosphatidylethanolamine (MNXM1091657; biggM:1agpe205)
- Triacylglycerol (16:1(9Z)/16:1(9Z)/18:2(9Z,12Z)) (MNXM1094197; biggM:tag1619Z1619Z182n6)
- Phosphatidylethanolamine(20:5(5Z,8Z,11Z,14Z,17Z)/18:2(9Z,12Z)) (MNXM1093904; biggM:pe205n3182n6)
- 1,2-Diacyl-sn-glycerol (dihexadec-9-enoyl, n-C16:1) (MNXM3774; biggM:12dgr161), C35H64O5, charge 0, SMILES CCCCCCC=CCCCCCCCC(=O)OCC(CO)OC(=O)CCCCCCCC=CCCCCCC

The same reaction in each source database:
- BiGG PLDAGAT_HDE_HDE_LNA_PE_15_c (Phospholipid: diacylglycerol acyltransferase (16:1(9Z)/16:1(9Z)/18:2(9Z,12Z))): 1-20:5(5Z,8Z,11Z,14Z,17Z)-2-lysophosphatidylethanolamine + Triacylglycerol (16:1(9Z)/16:1(9Z)/18:2(9Z,12Z)) = 1,2-Diacyl-sn-glycerol (dihexadec-9-enoyl, n-C16:1) + Phosphatidylethanolamine(20:5(5Z,8Z,11Z,14Z,17Z)/18:2(9Z,12Z))
